Data on one enzyme class from the literature (BRENDA) (part 8 of 14)
Reaction: Narrow endopeptidase specificity. Cleaves Pro-Leu-Ala-Gln-Ala-/-Val-Arg-Ser-Ser-Ser in the membrane-bound, 26-kDa form of tumor necrosis factor alpha (TNFalpha). Similarly cleaves other membrane-anchored, cell-surface proteins to 'shed' the extracellular domains
Source tissue in Homo sapiens: U-937 cell [Peng 2010]; salivary gland (human salivary gland cells are used) [Ratchford 2010]; aorta (metalloproteases ADAM-9, ADAM-15, and ADAM-17 are upregulated in advanced human atherosclerotic lesions in samples from carotid, abdominal aortic, and femoral territories compared to samples from internal thoracic artery free of atherosclerotic plaques. ADAM-9, ADAM-15, and ADAM-17-expressing cells colocalize with CD68-positive cells of monocytic origin in the atherosclerotic plaques) [Oksala 2009]; carotid artery (metalloproteases ADAM-9, ADAM-15, and ADAM-17 are upregulated in advanced human atherosclerotic lesions in samples from carotid, aortic, and femoral territories compared to samples from internal thoracic artery free of atherosclerotic plaques. ADAM-9, ADAM-15, and ADAM-17-expressing cells colocalize with CD68-positive cells of monocytic origin in the atherosclerotic plaques, in the carotid territory, cells expressing the ADAMs codistribute also with smooth muscle cells) [Oksala 2009]; femoral artery (metalloproteases ADAM-9, ADAM-15, and ADAM-17 are upregulated in advanced human atherosclerotic lesions in samples from carotid, aortic, and femoral territories compared to samples from internal thoracic artery free of atherosclerotic plaques. ADAM-9, ADAM-15, and ADAM-17-expressing cells colocalize with CD68-positive cells of monocytic origin in the atherosclerotic plaques, in the femoral territory, cells expressing the ADAMs codistribute also with CD31-positive endothelial cells) [Oksala 2009]; peripheral blood mononuclear cell [Hiasa 2009]; RPMI-8226 cell [Hiasa 2009, Vahdat 2010]; U-266 cell [Hiasa 2009, Baumgart 2010]; AGS cell [Saha 2010, Li 2019]; epithelial cell (salivary gland epithelial cell) [Sisto 2009a]; epithelial cell (non-neoplastic salivary gland epithelial cells) [Sisto 2009b]; salivary gland (non-neoplastic salivary gland epithelial cells) [Sisto 2009b]; epithelial cell corneal epithelial cell [Yin 2009]; HL-60 cell [Feng 2009, Folkesson 2015]; U-87MG cell [Szalad 2009]; commercial preparation [Boutet 2009, Minond 2012, Stawikowska 2013]; JURKAT cell [Wang 2010, Vahdat 2010, Bostanci 2009]; Hep-G2 cell [Liu 2009a, Arai 2018, Knapinska 2015]; HCMEC/D3 cell (ADAM-17, TIMP-3 and fractalkine are constitutively expressed) [Hurst 2009]; KARPAS-299 cell (large cell anaplastic lymphoma cell line) [Vahdat 2010]; L-428 cell (CD30-positive Hodgkins lymphoma cell line) [Vahdat 2010]; L-540 cell (CD30-positive Hodgkins lymphoma cell line) [Vahdat 2010]
Source tissue in Homo sapiens: REH cell (CD30-negative acute lymphoblastic leukemia cell line) [Vahdat 2010]; HUVEC cell [Kwak 2009, Raikwar 2014, Groth 2016]; gingiva [Lee 2011]; gingival fluid [Lee 2011]; osteoblast [Lee 2011]; NCI-H1650 cell [Baumgart 2010]; NCI-H1975 cell [Baumgart 2010]; NCI-H2170 cell [Baumgart 2010]; NCI-H292 cell [Baumgart 2010]; NCI-H358 cell [Baumgart 2010]; NCI-H520 cell [Baumgart 2010]; non-small cell lung cancer cell [Baumgart 2010]; MCF-7 cell [Malapeira 2011]; EA.hy926 cell [Kuruppu 2014]; endothelial cell [Kuruppu 2014, Shen 2018]; HEK-293A cell [Vahidi 2014]; DU-145 cell [Xiao 2012, Lin 2012]; PC-3 cell [Xiao 2012, Lin 2012]; placenta [Xiao 2012, Lin 2012]; HVEC cell (ADAM17 proteolytic targets, amphiregulin, transforming growth factor (TGF-alpha), syndecan-1 (SDC1), and tumor necrosis factor receptor 1 (TNFR1), are shed from HVECs in response to staphylococcal superantigen toxic shock syndrome toxin TSST-1. ADAM17, but not related ADAM10, is required for amphiregulin, TGF-alpha, and TNFR1 shedding. Both ADAM10 and ADAM17 contribute to SDC1 shedding and IL-8 production by HVECs in response to TSST-1) [Breshears 2012]; Huh-7 cell [Patel 2014]; LI90 cell (hepatic stellate cell line) [Oikawa 2014]; A-549 cell [Groth 2016, Knapinska 2015]; lung epithelial cell [Groth 2016]; THP-1 cell [Groth 2016, Knapinska 2015]; aorta [Shen 2018]; smooth muscle cell [Shen 2018]; HEP-3B cell [Arai 2018]; hepatocellular carcinoma cell [Arai 2018]; PLC-PRF-5 cell [Arai 2018]; BGC-823 cell [Li 2019]; gastric cancer cell [Li 2019]; KATO-III cell [Li 2019]; SGC-7901 cell [Li 2019]; colorectal cancer cell [Pavlenko 2019]; HEK-293T cell [Pavlenko 2019]; lung cancer cell [Yoneyama 2017]; NCI-H441 cell [Yoneyama 2017]; CHO-K1 cell [Knapinska 2015]; HCC-1806 cell [Knapinska 2015]; MDA-MB-231 cell [Knapinska 2015]; aorta (intraluminal thrombus of human abdominal aortic aneurysm) [Folkesson 2015]
Post-translational modification in Homo sapiens: phosphoprotein in wounded cells, ADAM17 is phosphorylated at serine residues in an extracellular signal-regulated kinases ERK1/2-dependent manner [Yin 2009]; glycoprotein [Malapeira 2011]
Variants in Homo sapiens: V353G (highly resistant to autoproteolysis, shows similar kinetic properties to wild type TACE) [Ingram 2006]; V353S (highly resistant to autoproteolysis) [Ingram 2006]; S266A/N452Q (the catalytic domain of recombinant human TNF-converting enzyme (residues 215-477) with two mutations S266A and N452Q is used) [Zhu 2008]; V353G (TACE mutant V353G is crystallized with the respective inhibitors with a resolution of 1.7 A using the hanging drop method) [Zhu 2008]; study on the association of ADAM-17 single nucleotide polymorphisms with insulin-resistance phenotypes and obesity risk. G allele carriers at the ADAM17_m1254A > G polymorphism exhibit significantly higher risk of obesity, are shorter, have higher insulin, and lower HDL-C concentrations than AA subjects. For the ADAM17_i33708A > G single nucleotide polymorphism, homozygotes for the A allele display higher risk of obesity, are heavier, have higher body-mass-index and higher waist measurements than GG subjects. There is a significant gene-diet interaction, in which the deleterious association of the i33708A allele with obesity is observed in subjects with low intakes from n-6 polyunsaturated fatty acids, whereas no differences in obesity risk are seen among subjects with high n-6 polyunsaturated fatty acid intake [Junyent 2009]; D647Q/E650Q/D654Q (the mutant shows no significant change in activity compared to the wild type enzyme) [Duesterhoeft 2015]; F652E/F655E (the mutant is completely inactive) [Duesterhoeft 2015]; D616N (the mutant reveals significantly lower activity with interleukin 6 receptor and normal shedding activity towards pro-TNFalpha compared to the wild type enzyme) [Pavlenko 2019]; D657A (the mutant reveals significantly lower activity with pro-TNFalpha and normal shedding activity towards interleukin 6 receptor compared to the wild type enzyme) [Pavlenko 2019]; R177C (R177C is a cancer-associated point mutation within the pro-domain of ADAM17 which is most impaired in its proteolytic activity and tracking to the cell membrane. The mutant enzyme shows greatly diminished shedding activity with pro-TNF-alpha and interleukin 6 receptor) [Pavlenko 2019]; R725H (the mutant reveals significantly lower activity with interleukin 6 receptor and normal shedding activity towards pro-TNFalpha compared to the wild type enzyme) [Pavlenko 2019]
Subunits in Homo sapiens: x * 130000, SDS-PAGE [Duesterhoeft 2015, Pavlenko 2019]; x * 100000, mature enzyme, SDS-PAGE [Groth 2016]; x * 130000, proenzyme, SDS-PAGE [Groth 2016]; x * 80000, mature enzyme, SDS-PAGE [Lorenzen 2016]
Molecular weight in Homo sapiens: 80000 Da (migrates as a 80 kDa protein under non-reducing conditions, immunoprecipitation) [Schloendorff 2000]; 100000 Da (100 kDa reduced form represents mature TACE lacking the prodomain, immunoprecipitation) [Schloendorff 2000]; 120000 Da (full length form of TACE migrates as a 120 kDa protein under reducing conditions, immunoprecipitation) [Schloendorff 2000]; 16060 Da (mature enzyme, estimated from amino acid sequence) [Ingram 2006]
pH optimum in Homo sapiens: 7.5 (assay at) [Zhu 2008, Willems 2010, Kuruppu 2014, Minond 2012]; 7.4 (assay at) [Willems 2010]
Temperature optimum in Homo sapiens: 26 °C (assay at) [Willems 2010]; 37 °C (assay at) [Willems 2010]; 22 °C (assay at room temperature) [Kuruppu 2014, Minond 2012]
Stability in Homo sapiens: extreme salt sensitivity [Milla 1999]; surface-biotinylated TACE is stable in Jurkat cells with a half-life of at least 8h [Doedens 2000]; TACE appears quite stable in untreated cells [Doedens 2000]; in absence of cell activators the enzyme is long-lived, with a half-life of more than 8h [Black 2002]
Storage in Homo sapiens: -70°C, TACE stored in small aliquots prevents self-degradation [Lee 2002]
Crystal structure in Homo sapiens: X-ray crystal structure of the catalytic domain of TACE [Jin 2002]; hanging drop vapour diffusion method with 15% polyethylene glycol 4000, 10% 2-propanol, 100 mM sodium citrate (pH 5.6) [Ingram 2006]; TACE mutant V353G is crystallized with the respective inhibitors with a resolution of 1.7 A using the hanging drop method [Zhu 2008]; molecular docking studies of inhibitor 2-(N-benzoxycarbonyl)aminoethyl-N-(4-hydroxyamino-4-oxo-2-(isopropylthio)butanoyl)-L-3-phenylalanyl-L-alanyl amide [Feng 2009]; docking of nine-residue peptide PLAQA-VRSS from proTNF-alpha. The peptide adopts an anti-parallel beta-sheet conformation against a nearby beta-sheet of the protein. In the complexmodel, the side-chains of residues P2 and P2' are largely exposed,and do not form highly favorable interactions [Liu 2014]
Cloning in Homo sapiens: cDNA encoding TACE, full-length human TACE, inefficiently expressed in insect cells, baculovirus particles in Sf9 cell line from Spodoptera frugiperda [Milla 1999, Moss 1999]; cDNA clones coding for various segments of the TACE cytotail [Nelson 1999]; recombinantly expressed human TACE in plasmid transfected chinese hamster ovary cells [Doedens 2000]; PCR used or quantification of TACE-mRNA in fresh tissue [Gottschalk 2000]; cDNA fragment coding for the prodomain of human TACE, expressed and purified from a baculoviral expression system [Schloendorff 2000]; cloned with retroviral expression plasmids [Garton 2001]; human embryonic kidney 293 transfectants overexpressing TACE [Vincent 2001]; expressed in Trichoplusia Ni cells (High-5 cells9) [Ingram 2006]; the catalytic domain of recombinant human TNF-converting enzyme (residues 215-477 with two mutations S266A and N452Q) and a His-tagged tail is purified from the baculovirus/Hi5 cells expression system using affinity chromatography [Zhu 2008]; expressed using the baculovirus expression system [Willems 2010]; recombinantly expressed [Willems 2010]; expression in MCF-7 cell [Maeaettae 2009]; expressed in MEF cells [Duesterhoeft 2015]
Purification in Homo sapiens: recombinant enzyme [Schloendorff 2000]; Ni-NTA column chromatography and Superdex-75 gel filtration [Ingram 2006]
Application in Homo sapiens: medicine (tumor necrosis factor alpha converting enzyme is involved in regulated alpha-secretase cleavage of the Alzheimer amyloid protein precursor, activating TACE by pharmacological manipulation might prove beneficial in Alzheimer's disease) [Buxbaum 1998, Brou 2000]; medicine (isolation of TACE facilitates the development of therapeutically useful inhibitors of TNF-alpha release) [Cerretti 1999]; medicine (targeting this key enzyme for therapeutic intervention in inflammatory diseases, cancer and AIDS) [Milla 1999, Mohan 2002]; medicine (implicated in the pathogenesis of dilated cardiomyopathy) [Satoh 1999]; medicine (TNF-alpha thought to be a selective anti-tumor agent and a contributor to cachexia in cancer patients, clinical trials for cancer) [Becherer 2000]; medicine (TACE plays a role in the pathogenesis of endometriosis, a benign gynecologic disorder) [Gottschalk 2000]; medicine (TACE has implications in the pathogenesis of myocarditis and may have influence on advanced cardiac dysfunction in myocarditis) [Satoh 2000]; medicine (over-expression of TNF-alpha has been implicated in diseases such as rheumatoid arthritis, Crohn's disease, septic shock, AIDS, insulin resistance, cachexia and cancer) [Holms 2001]; medicine (TACE as target for drug discovery, potential therapeutic target in the areas of arthritis, cancer, diabetes and HIV cachexia) [Moss 2001]; medicine (putative cellular targets of a therapeutic strategy in neurodegenerative prion diseases) [Vincent 2001]; medicine (therapeutic potential of TACE inhibitors benefit in treating autoimmune diseases like Crohn's disease or rheumatoid arthritis) [Xue 2001]; medicine (pharmaceutical industry is attempting to design specific TACE inhibitors to treat inflammatory diseases, may also be beneficial in treating certain cancers) [Black 2002]; medicine (ADAM17/TACE might be an important therapeutic target. The blocking of ADAM17/TACE expression and/or the evaluation and development of specific TACE inhibitors might have therapeutic potential even in later stages of cancer. Furthermore, ADAM17/TACE might be useful as a diagnostic marker of pancreatic cancer to distinguish between PDAC and chronic pancreatitis. Aberrant ADAM17/TACE expression might be a diagnostic and therapeutic target in human pancreatic ductal adenocarcinoma) [Ringel 2006]; medicine (ADAM-17 is a putative target for treatment of neuroinflammatory diseases) [Kurz 2005]; medicine (the data presented herein show TACE expression in endocrine cancers and further support a role for TACE in breast cancer apoptosis) [Kirkegaard 2008]
Application in Homo sapiens: medicine (the increased gingival crevicular fluid TACE levels in persons with periodontitis and their positive correlation with receptor activator of NF-kappaB ligand indicate an association of this enzyme with alveolar bone loss) [Bostanci 2008]; medicine (in this study the relationship between long-term alcohol consumption and the concentration of TACE in peripheral blood mononuclear cells and its substrate- soluble TNF-alpha receptor type 1 in plasma in psoriasis patients is analysed. The study is conducted among 44 patients (aged 30-59 years) with early-onset, plaque-type psoriasis. 38 patients (aged 29-61 years) with other than psoriasis chronic dermatologic disorders are controls. The data on alcohol consumption during previous 10 years are obtained with a structured questionnaire. The severity of the disease is assessed using Psoriasis Area and Severity Index (PASI), and concentrations of TACE in peripheral blood mononuclear cells lysate and soluble TNF-alpha receptor type 1 in plasma is assessed with a quantitative sandwich enzyme immunoassay technique. The alcohol abuse contributes to the increase of TACE expression in blood mononuclear cells and also to the elevated plasma soluble TNF-alpha receptor type 1 concentration in psoriasis patients) [Serwin 2008]; medicine (the relationship between ADAM17 and TNF polymorphisms, circulating levels of shed ADAM17 substrates, and cardiovascular risk in a prospective cohort of coronary artery disease patients is investigated. Five tag single-nucleotide polymorphisms (SNPs) of the ADAM17 gene as well as four previously described TNF SNPs are genotyped in the Atherogene Study composed of 1400 coronary artery disease patients among which 136 died from a cardiovascular cause. Soluble TNF, soluble TNF receptor 1, and soluble TNF receptor 2 concentrations are all significantly elevated in patients with future cardiovascular death, independently of other clinical/biological variables. The ADAM17-154A allele is found associated with a 14% increase of soluble TNF levels as compared to the -154C allele. Individuals carrying the 747Leu allele display a borderline increased risk of future cardiovascular death) [Morange 2008]; molecular biology (results indicate that oxygen regulates the expression of TACE and TACE may be important for placental development during human pregnancy) [Hung 2008]; medicine (metalloproteases ADAM-9, ADAM-15, and ADAM-17 are upregulated in advanced human atherosclerotic lesions in samples from carotid, aortic, and femoral territories compared to samples from internal thoracic artery free of atherosclerotic plaques. The enzymes are in the catalytically active form. ADAM-9, ADAM-15, and ADAM-17-expressing cells colocalize with CD68-positive cells of monocytic origin in the atherosclerotic plaques. Colocalization is demonstrated in all vascular territories) [Oksala 2009]

Enzyme: EC 3.4.24.86: ADAM 17 endopeptidase.

References:
[Buxbaum 1998] Buxbaum, J.D.; Liu, K.N.; Luo, Y.; Slack, J.L.; Stocking, K.L.; Peschon, J.J.; Johnson, R.S.; Castner, B.J.; Cerretti, D.P.; Black, R.A. Evidence that tumor necrosis factor alpha converting enzyme is involved in regulated alpha-secretase cleavage of the Alzheimer amyloid protein precursor (1998), J. Biol. Chem., 273, 27765-27767.
[Cerretti 1999] Cerretti, D.P. Characterization of the tumor necrosis factor alpha-converting enzyme, TACE/ADAM17 (1999), Biochem. Soc. Trans., 27, 219-223.
[Milla 1999] Milla, M.E.; Leesnitzer, M.A.; Moss, M.L.; Clay, W.C.; Carter, H.L.; Miller, A.B.; Su, J.L.; Lambert, M.H.; Willard, D.H.; Sheeley, D.M.; Kost, T.A.; Burkhart, W.; Moyer, M.; Blackburn, R.K.; Pahel, G.L.; Mitchell, J.L.; Hoffman, C.R.; Becherer, J.D. Specific sequence elements are required for the expression of functional tumor necrosis factor-alpha-converting enzyme (TACE) (1999), J. Biol. Chem., 274, 30563-30570.
[Moss 1999] Moss, M.; Becherer, J.D.; Milla, M.; Pahel, G.; Lambert, M.; Andrews, R.; Frye, S.; Haffner, C.; Cowan, D.; Maloney, P.; Dixon, E.P.; Jansen, M.; Vitek, M.P.; Mitchell, J.; Leesnitzer, T.; Warner, J.; Conway, J.; Bickett, D.M.; Bird, M.; Priest, R.; Reinhard, J.; Lin, P. TNF.alpha. converting enzyme (1999), Metalloproteinases as targets for anti-inflammatory drugs, (Bottomley, K. M. K; Bradshaw, D. ; Nixon, J. S. eds. ), , 187-203.
[Nelson 1999] Nelson, K.K.; Schlondorff, J.; Blobel, C.P. Evidence for an interaction of the metalloprotease-disintegrin tumor necrosis factor alpha convertase (TACE) with mitotic arrest deficient 2 (MAD2), and of the metalloprotease-disintegrin MDC9 with a novel MAD2-related protein, MAD2.beta (1999), Biochem. J., 343, 673-680.
[Satoh 1999] Satoh, M.; Nakamura, M.; Saitoh, H.; Satoh, H.; Maesawa, C.; Segawa, I.; Tashiro, A.; Hiramori, K. Tumor necrosis factor-.alpha.-converting enzyme and tumor necrosis factor-.alpha. in human dilated cardiomyopathy (1999), Circulation, 99, 3260-3265.
[Becherer 2000] Becherer, J.D.; Lambert, M.H.; Andrews, R.C. The tumor necrosis factor-alpha converting enzyme (2000), Handbook of Experimental Pharmacology, (von der Helm, K. ; Korant, B. C. ; Cheronis, J. C. eds. ), 140, 235-258.
[Brou 2000] Brou, C.; Logeat, F.; Gupta, N.; Bessia, C.; LeBail, O.; Doedens, J.R.; Cumano, A.; Roux, P.; Black, R.A.; Israel, A. A novel proteolytic cleavage involved in notch signaling: the role of the disintegrin-metalloprotease TACE (2000), Mol. Cell, 5, 207-216.
[Doedens 2000] Doedens, J.R.; Black, R.A. Stimulation-induced down-regulation of tumor necrosis factor-alpha converting enzyme (2000), J. Biol. Chem., 275, 14598-14607.
[Gottschalk 2000] Gottschalk, C.; Malberg, K.; Arndt, M.; Schmitt, J.; Roessner, A.; Schultze, D.; Kleinstein, J.; Ansorge, S. Matrix metalloproteinases and TACE play a role in the pathogenesis of endometriosis (2000), Adv. Exp. Med. Biol., 477, 483-486.
[Satoh 2000] Satoh, M.; Nakamura, M.; Satoh, H.; Saitoh, H.; Segawa, I.; Hiramori, K. Expression of tumor necrosis factor-alpha-converting enzyme and tumor necrosis factor-alpha in human myocarditis (2000), J. Am. Coll. Cardiol., 36, 1288-1294.
[Schloendorff 2000] Schloendorff, J.; Becherer, J.D.; Blobel, C.P. Intracellular maturation and localization of the tumor necrosis factor alpha convertase (TACE) (2000), Biochem. J., 347, 131-138.
[Garton 2001] Garton, K.J.; Gough, P.J.; Blobel, C.P.; Murphy, G.; Greaves, D.R.; Dempsey, P.J.; Raines, E.W. Tumor necrosis factor-alpha-converting enzyme (ADAM17) mediates the cleavage and shedding of fractalkine (CX3CL1) (2001), J. Biol. Chem., 276, 37993-38001.
[Holms 2001] Holms, J.; Mast, K.; Marcotte, P.; Elmore, I.; Li, J.; Pease, L.; Glaser, K.; Morgan, D.; Michaelides, M.; Davidsen, S. Discovery of selective hydroxamic acid inhibitors of tumor necrosis factor-alpha converting enzyme (2001), Bioorg. Med. Chem. Lett., 11, 2907-2910.
[Moss 2001] Moss, M.L.; White, J.M.; Lambert, M.H.; Andrews, R.C. TACE and other ADAM proteases as targets for drug discovery (2001), Drug Discov. Today, 6, 417-426.
[Vincent 2001] Vincent, B.; Paitel, E.; Saftig, P.; Frobert, Y.; Hartmann, D.; De Strooper, B.; Grassi, J.; Lopez-Perez, E.; Checler, F. The disintegrins ADAM10 and TACE contribute to the constitutive and phorbol ester-regulated normal cleavage of the cellular prion protein (2001), J. Biol. Chem., 276, 37743-37746.
[Xue 2001] Xue, C.B.; He, X.; Corbett, R.L.; Roderick, J.; Wasserman, Z.R.; Liu, R.Q.; Jaffee, B.D.; Covington, M.B.; Qian, M.; Trzaskos, J.M.; Newton, R.C.; Magolda, R.L.; Wexler, R.R.; Decicco, C.P. Discovery of macrocyclic hydroxamic acids containing biphenylmethyl derivatives at P1', a series of selective TNF-alpha converting enzyme inhibitors with potent cellular activity in the inhibition of TNF-alpha release (2001), J. Med. Chem., 44, 3351-3354.
[Black 2002] Black, R.A. Tumor necrosis factor-alpha converting enzyme (2002), Int. J. Biochem. Cell Biol., 34, 1-5.
[Jin 2002] Jin, G.; Huang, X.; Black, R.; Wolfson, M.; Rauch, C.; McGregor, H.; Ellestad, G.; Cowling, R. A Continuous fluorimetric assay for tumor necrosis factor-alpha converting enzyme (2002), Anal. Biochem., 302, 269-275.
[Lee 2002] Lee, M.H.; Verma, V.; Maskos, K.; Nath, D.; Knauper, V.; Dodds, P.; Amour, A.; Murphy, G. Engineering N-terminal domain of tissue inhibitor of metalloproteinase (TIMP)-3 to be a better inhibitor against tumour necrosis factor-alpha-converting enzyme (2002), Biochem. J., 364, 227-234.
[Mohan 2002] Mohan, M.J.; Seaton, T.; Mitchell, J.; Howe, A.; Blackburn, K.; Burkhart, W.; Moyer, M.; Patel, I.; Waitt, G.M.; Becherer, J.D.; Moss, M.L.; Milla, M.E. The tumor necrosis factor-alpha converting enzyme (TACE): A unique metalloproteinase with highly defined substrate selectivity (2002), Biochemistry, 41, 9462-9469.
[Ringel 2006] Ringel, J.; Jesnowski, R.; Moniaux, N.; Luettges, J.; Ringel, J.; Choudhury, A.; Batra, S.K.; Kloeppel, G.; Loehr, M. Aberrant expression of a disintegrin and metalloproteinase 17/tumor necrosis factor-alpha converting enzyme increases the malignant potential in human pancreatic ductal adenocarcinoma (2006), Cancer Res., 66, 9045-9053.
[Kurz 2005] Kurz, M.; Pischel, H.; Hartung, H.; Kieseier, B.C. Tumor necrosis factor-alpha-converting enzyme is expressed in the inflamed peripheral nervous system (2005), J. Peripher. Nerv. Syst., 10, 311-318.
[Ingram 2006] Ingram, R.N.; Orth, P.; Strickland, C.L.; Le, H.V.; Madison, V.; Beyer, B.M. Stabilization of the autoproteolysis of TNF-alpha converting enzyme (TACE) results in a novel crystal form suitable for structure-based drug design studies (2006), Protein Eng., 19, 155-161.
[Kirkegaard 2008] Kirkegaard, T.; Naresh, A.; Sabine, V.S.; Tovey, S.M.; Edwards, J.; Dunne, B.; Cooke, T.G.; Jones, F.E.; Bartlett, J.M. Expression of tumor necrosis factor alpha converting enzyme in endocrine cancers (2008), Am. J. Clin. Pathol., 129, 735-743.
[Bostanci 2008] Bostanci, N.; Emingil, G.; Afacan, B.; Han, B.; Ilgenli, T.; Atilla, G.; Hughes, F.J.; Belibasakis, G.N. Tumor necrosis factor-alpha-converting enzyme (TACE) levels in periodontal diseases (2008), J. Dent. Res., 87, 273-277.
[Serwin 2008] Serwin, A.B.; Sokolowska, M.; Dylejko, E.; Chodynicka, B. Tumour necrosis factor (TNF-alpha) alpha converting enzyme and soluble TNF-alpha receptor type 1 in psoriasis patients in relation to the chronic alcohol consumption (2008), J. Eur. Acad. Dermatol. Venereol., 22, 712-717.
[Zhu 2008] Zhu, Z.; Mazzola, R.; Sinning, L.; McKittrick, B.; Niu, X.; Lundell, D.; Sun, J.; Orth, P.; Guo, Z.; Madison, V.; Ingram, R.; Beyer, B.M. Discovery of novel hydroxamates as highly potent tumor necrosis factor-alpha converting enzyme inhibitors: Part I--discovery of two binding modes (2008), J. Med. Chem., 51, 725-736.
[Morange 2008] Morange, P.E.; Tregouet, D.A.; Godefroy, T.; Saut, N.; Bickel, C.; Rupprecht, H.J.; Lackner, K.; Barbaux, S.; Poirier, O.; Peiretti, F.; Nalbone, G.; Juhan-Vague, I.; Blankenberg, S.; Tiret, L. Polymorphisms of the tumor necrosis factor-alpha (TNF) and the TNF-alpha converting enzyme (TACE/ADAM17) genes in relation to cardiovascular mortality: the AtheroGene study (2008), J. Mol. Med., 86, 1153-1161.
[Hung 2008] Hung, T.H.; Chen, S.F.; Hsieh, C.C.; Hsu, J.J.; Li, M.J.; Yeh, Y.L.; Hsieh, T.T. Tumor necrosis factor-alpha converting enzyme in the human placenta throughout gestation (2008), Reprod. Sci., 15, 195-209.
[Willems 2010] Willems, S.H.; Tape, C.J.; Stanley, P.L.; Taylor, N.A.; Mills, I.G.; Neal, D.E.; McCafferty, J.; Murphy, G. Thiol isomerases negatively regulate the cellular shedding activity of ADAM17 (2010), Biochem. J., 428, 439-450.
[Peng 2010] Peng, M.; Guo, S.; Yin, N.; Xue, J.; Shen, L.; Zhao, Q.; Zhang, W. Ectodomain shedding of Fcalpha receptor is mediated by ADAM10 and ADAM17 (2010), Immunology, 130, 83-91.
[Ratchford 2010] Ratchford, A.M.; Baker, O.J.; Camden, J.M.; Rikka, S.; Petris, M.J.; Seye, C.I.; Erb, L.; Weisman, G.A. P2Y2 nucleotide receptors mediate metalloprotease-dependent phosphorylation of epidermal growth factor receptor and ErbB3 in human salivary gland cells (2010), J. Biol. Chem., 285, 7545-7555.
[Oksala 2009] Oksala, N.; Levula, M.; Airla, N.; Pelto-Huikko, M.; Ortiz, R.M.; Jaervinen, O.; Salenius, J.P.; Ozsait, B.; Komurcu-Bayrak, E.; Erginel-Unaltuna, N.; Huovila, A.P.; Kytoemaeki, L.; Soini, J.T.; Kaehoenen, M.; Karhunen, P.J.; Laaksonen, R.; Lehtimaeki, T. ADAM-9, ADAM-15, and ADAM-17 are upregulated in macrophages in advanced human atherosclerotic plaques in aorta and carotid and femoral arteries--Tampere vascular study (2009), Ann. Med., 41, 279-290.
[Hiasa 2009] Hiasa, M.; Abe, M.; Nakano, A.; Oda, A.; Amou, H.; Kido, S.; Takeuchi, K.; Kagawa, K.; Yata, K.; Hashimoto, T.; Ozaki, S.; Asaoka, K.; Tanaka, E.; Moriyama, K.; Matsumoto, T. GM-CSF and IL-4 induce dendritic cell differentiation and disrupt osteoclastogenesis through M-CSF receptor shedding by up-regulation of TNF-alpha converting enzyme (TACE) (2009), Blood, 114, 4517-4526.
[Maeaettae 2009] Maeaettae, J.A.; Olli, K.; Henttinen, T.; Tuittila, M.T.; Elenius, K.; Salmivirta, M. Removal of cell surface heparan sulfate increases TACE activity and cleavage of ErbB4 receptor (2009), BMC Cell Biol., 10, 5-12.
[Saha 2010] Saha, A.; Backert, S.; Hammond, C.E.; Gooz, M.; Smolka, A.J. Helicobacter pylori CagL activates ADAM17 to induce repression of the gastric H, K-ATPase alpha subunit (2010), Gastroenterology, 139, 239-248.
[Sisto 2009a] Sisto, M.; Lisi, S.; Lofrumento, D.D.; Caprio, S.; Mitolo, V.; DAmore, M. TNF blocker drugs modulate human TNF-alpha-converting enzyme pro-domain shedding induced by autoantibodies (2009), Immunobiology, 215, 874-883.
[Sisto 2009b] Sisto, M.; Lisi, S.; Lofrumento, D.D.; Frassanito, M.A.; Cucci, L.; DAmore, S.; Mitolo, V.; DAmore, M. Induction of TNF-alpha-converting enzyme-ectodomain shedding by pathogenic autoantibodies (2009), Int. Immunol., 21, 1341-1349.
[Yin 2009] Yin, J.; Yu, F. ERK1/2 mediate wounding- and G-protein-coupled receptor ligands -induced EGFR activation via regulating ADAM17 and HB-EGF shedding (2009), Invest. Ophthalmol. Vis. Sci., 50, 132-139.
[Feng 2009] Feng, W.F.; Zhao, Y.B.; Huang, W.; Yang, Y.Z. Molecular modeling and biological effects of peptidomimetic inhibitors of TACE activity (2009), J. Enzyme Inhib. Med. Chem., 25, 459-466.
[Szalad 2009] Szalad, A.; Katakowski, M.; Zheng, X.; Jiang, F.; Chopp, M. Transcription factor Sp1 induces ADAM17 and contributes to tumor cell invasiveness under hypoxia (2009), J. Exp. Clin. Cancer Res., 28, 129.
[Boutet 2009] Boutet, P.; Agüera-Gonzalez, S.; Atkinson, S.; Pennington, C.; Edwards, D.; Murphy, G.; Reyburn, H.; Valés-Gómez, M. Cutting edge: The metalloproteinase ADAM17/TNF-alpha-converting enzyme regulates proteolytic shedding of the MHC class I-related chain B protein (2009), J. Immunol., 182, 49-53.
[Wang 2010] Wang, Y.; Zhang, A.C.; Ni, Z.; Herrera, A.; Walcheck, B. ADAM17 activity and other mechanisms of soluble L-selectin production during death receptor-induced leukocyte apoptosis (2010), J. Immunol., 184, 4447-4454.
[Liu 2009a] Liu, Y.; Wang, Z.; Ji, Y.; Li, F. siRNA of ADAM17 gene induces apoptosis, proliferation inhibition and enhances the effects of genistein on HepG2 cells (2009), J. Nanjing Med. Univ., 23, 127-131.
[Hurst 2009] Hurst, L.A.; Bunning, R.A.; Couraud, P.O.; Romero, I.A.; Weksler, B.B.; Sharrack, B.; Woodroofe, M.N. Expression of ADAM-17, TIMP-3 and fractalkine in the human adult brain endothelial cell line, hCMEC/D3, following pro-inflammatory cytokine treatment (2009), J. Neuroimmunol., 210, 108-112.
[Vahdat 2010] Vahdat, A.M.; Reiners, K.S.; Simhadri, V.L.; Eichenauer, D.A.; Boell, B.; Chalaris, A.; Simhadri, V.R.; Wiegmann, K.; Krell, H.W.; Rose-John, S.; Engert, A.; von Strandmann, E.P.; Hansen, H.P. TNF-alpha-converting enzyme (TACE/ADAM17)-dependent loss of CD30 induced by proteasome inhibition through reactive oxygen species (2010), Leukemia, 24, 51-57.
[Kwak 2009] Kwak, H.I.; Mendoza, E.A.; Bayless, K.J. ADAM17 co-purifies with TIMP-3 and modulates endothelial invasion responses in three-dimensional collagen matrices (2009), Matrix Biol., 28, 470-479.
[Junyent 2009] Junyent, M.; Parnell, L.D.; Lai, C.Q.; Arnett, D.K.; Tsai, M.Y.; Kabagambe, E.K.; Straka, R.J.; Province, M.; An, P.; Smith, C.E.; Lee, Y.C.; Borecki, I.; Ordovas, J.M. ADAM17_i33708A>G polymorphism interacts with dietary n-6 polyunsaturated fatty acids to modulate obesity risk in the Genetics of Lipid Lowering Drugs and Diet Network study (2009), Nutr. Metab. Cardiovasc. Dis., 20, 698-705.
[Bostanci 2009] Bostanci, N.; Reddi, D.; Rangarajan, M.; Curtis, M.A.; Belibasakis, G.N. Porphyromonas gingivalis stimulates TACE production by T cells (2009), Oral Microbiol. Immunol., 24, 146-151.
[Lee 2011] Lee, J.H.; Choi, Y.J.; Heo, S.H.; Lee, J.M.; Cho, J.Y. Tumor necrosis factor-alpha converting enzyme (TACE) increases RANKL expression in osteoblasts and serves as a potential biomarker of periodontitis (2011), BMB Rep., 44, 473-477.
[Baumgart 2010] Baumgart, A.; Seidl, S.; Vlachou, P.; Michel, L.; Mitova, N.; Schatz, N.; Specht, K.; Koch, I.; Schuster, T.; Grundler, R.; Kremer, M.; Fend, F.; Siveke, J.; Peschel, C.; Duyster, J.; Dechow, T. ADAM17 regulates epidermal growth factor receptor expression through the activation of Notch1 in non-small cell lung cancer (2010), Cancer Res., 70, 5368-5378.
[Malapeira 2011] Malapeira, J.; Esselens, C.; Bech-Serra, J.; Canals, F.; Arribas, J. ADAM17 (TACE) regulates TGFbeta signaling through the cleavage of vasorin (2011), Oncogene, 30, 1912-1922.
[Kuruppu 2014] Kuruppu, S.; Rajapakse, N.W.; Minond, D.; Smith, A.I. Production of soluble neprilysin by endothelial cells (2014), Biochem. Biophys. Res. Commun., 446, 423-427.
[Vahidi 2014] Vahidi, A.; Glenn, G.; Van Der Geer, P. Identification and mutagenesis of the TACE and gamma-secretase cleavage sites in the colony-stimulating factor 1 receptor (2014), Biochem. Biophys. Res. Commun., 450, 782-787.
[Xiao 2012] Xiao, L.; Lin, P.; Lin, F.; Liu, X.; Qin, W.; Zou, H.; Guo, L.; Liu, W.; Wang, S.; Yu, X. ADAM17 targets MMP-2 and MMP-9 via EGFR-MEK-ERK pathway activation to promote prostate cancer cell invasion (2012), Int. J. Oncol., 40, 1714-1724.
[Breshears 2012] Breshears, L.M.; Schlievert, P.M.; Peterson, M.L. A disintegrin and metalloproteinase 17 (ADAM17) and epidermal growth factor receptor (EGFR) signaling drive the epithelial response to Staphylococcus aureus toxic shock syndrome toxin-1 (TSST-1) (2012), J. Biol. Chem., 287, 32578-32587.
[Minond 2012] Minond, D.; Cudic, M.; Bionda, N.; Giulianotti, M.; Maida, L.; Houghten, R.; Fields, G. Discovery of novel inhibitors of a disintegrin and metalloprotease 17 (ADAM17) using glycosylated and non-glycosylated substrates (2012), J. Biol. Chem., 287, 36473-36487.
[Stawikowska 2013] Stawikowska, R.; Cudic, M.; Giulianotti, M.; Houghten, R.; Fields, G.; Minond, D. Activity of ADAM17 (a disintegrin and metalloprotease 17) is regulated by its noncatalytic domains and secondary structure of its substrates (2013), J. Biol. Chem., 288, 22871-22879.
[Patel 2014] Patel, V.B.; Clarke, N.; Wang, Z.; Fan, D.; Parajuli, N.; Basu, R.; Putko, B.; Kassiri, Z.; Turner, A.J.; Oudit, G.Y. Angiotensin II induced proteolytic cleavage of myocardial ACE2 is mediated by TACE/ADAM-17: a positive feedback mechanism in the RAS (2014), J. Mol. Cell. Cardiol., 66, 167-176.
[Oikawa 2014] Oikawa, H.; Maesawa, C.; Tatemichi, Y.; Nishinari, Y.; Nishiya, M.; Mizugai, H.; Ikeda, A.; Oikawa, K.; Takikawa, Y.; Masuda, T. A disintegrin and metalloproteinase 17 (ADAM17) mediates epidermal growth factor receptor transactivation by angiotensin II on hepatic stellate cells (2014), Life Sci., 97, 137-144.
[Lin 2012] Lin, P.; Sun, X.; Feng, T.; Zou, H.; Jiang, Y.; Liu, Z.; Zhao, D.; Yu, X. ADAM17 regulates prostate cancer cell proliferation through mediating cell cycle progression by EGFR/PI3K/AKT pathway (2012), Mol. Cell. Biochem., 359, 235-243.
[Liu 2014] Liu, S.; Liu, S.; Wang, Y.; Liao, Z. The P2/P2 sites affect the substrate cleavage of TNF-alpha converting enzyme (TACE) (2014), Mol. Immunol., 62, 122-128.
[Raikwar 2014] Raikwar, N.; Liu, K.; Thomas, C. N-terminal cleavage and release of the ectodomain of Flt1 is mediated via ADAM10 and ADAM 17 and regulated by VEGFR2 and the Flt1 intracellular domain (2014), PLoS ONE, 9, e112794.
[Duesterhoeft 2015] Duesterhoeft, S.; Michalek, M.; Kordowski, F.; Oldefest, M.; Sommer, A.; Roeseler, J.; Reiss, K.; Groetzinger, J.; Lorenzen, I. Extracellular juxtamembrane segment of ADAM17 interacts with membranes and is essential for its shedding activity (2015), Biochemistry, 54, 5791-5801 .
[Groth 2016] Groth, E.; Pruessmeyer, J.; Babendreyer, A.; Schumacher, J.; Pasqualon, T.; Dreymueller, D.; Higashiyama, S.; Lorenzen, I.; Groetzinger, J.; Cataldo, D.; Ludwig, A. Stimulated release and functional activity of surface expressed metalloproteinase ADAM17 in exosomes (2016), Biochim. Biophys. Acta, 1863, 2795-2808 .
[Shen 2018] Shen, M.; Hu, M.; Fedak, P.; Oudit, G.; Kassiri, Z. Cell-specific functions of ADAM17 regulate the progression of thoracic aortic aneurysm (2018), Circ. Res., 123, 372-388 .
[Arai 2018] Arai, J.; Goto, K.; Tanoue, Y.; Ito, S.; Muroyama, R.; Matsubara, Y.; Nakagawa, R.; Kaise, Y.; Lim, L.A.; Yoshida, H.; Kato, N. Enzymatic inhibition of MICA sheddase ADAM17 by lomofungin in hepatocellular carcinoma cells (2018), Int. J. Cancer, 143, 2575-2583 .
[Li 2019] Li, W.; Wang, D.; Sun, X.; Zhang, Y.; Wang, L.; Suo, J. ADAM17 promotes lymph node metastasis in gastric cancer via activation of the Notch and Wnt signaling pathways (2019), Int. J. Mol. Med., 43, 914-926 .
[Pavlenko 2019] Pavlenko, E.; Cabron, A.; Arnold, P.; Dobert, J.; Rose-John, S.; Zunke, F. Functional characterization of colon cancer-associated mutations in ADAM17 Modifications in the pro-domain interfere with trafficking and maturation (2019), Int. J. Mol. Sci., 20, E2198 .
[Yoneyama 2017] Yoneyama, T.; Gorry, M.; Miller, M.; Gaither-Davis, A.; Lin, Y.; Moss, M.; Griffith, L.; Lauffenburger, D.; Stabile, L.; Herman, J.; Vujanovic, N. Modification of proteolytic activity matrix analysis (PrAMA) to measure ADAM10 and ADAM17 sheddase activities in cell and tissue lysates (2017), J. Cancer, 8, 3916-3932 .
[Knapinska 2015] Knapinska, A.M.; Dreymuller, D.; Ludwig, A.; Smith, L.; Golubkov, V.; Sohail, A.; Fridman, R.; Giulianotti, M.; LaVoi, T.M.; Houghten, R.A.; Fields, G.B.; Minond, D. SAR studies of exosite-binding substrate-selective inhibitors of a disintegrin and metalloprotease 17 (ADAM17) and application as selective in vitro probes (2015), J. Med. Chem., 58, 5808-5824 .
[Lorenzen 2016] Lorenzen, I.; Lokau, J.; Korpys, Y.; Oldefest, M.; Flynn, C.M.; Kuenzel, U.; Garbers, C.; Freeman, M.; Groetzinger, J.; Duesterhoeft, S. Control of ADAM17 activity by regulation of its cellular localisation (2016), Sci. Rep., 6, 35067 .
[Folkesson 2015] Folkesson, M.; Li, C.; Frebelius, S.; Swedenborg, J.; Wagsaeter, D.; Williams, K.J.; Eriksson, P.; Roy, J.; Liu, M.L. Proteolytically active ADAM10 and ADAM17 carried on membrane microvesicles in human abdominal aortic aneurysms (2015), Thromb. Haemost., 114, 1165-1174 .